Caption: Tau regulates anterograde fast axonal transport through a PP1-GSK3β pathway. Lower panel: Exposure of a phosphatase activating domain (PAD, red domain) located at the N-terminus of tau causes activation of protein phosphatase 1 (PP1, in purple). Active PP1 (labeled by red asterisks) dephosphorylates and activates glycogen synthase kinase 3β (GSK3β). Active GSK3β (labeled by red asterisks) phosphorylates light chain subunits of kinesin-1, an event that promotes the release of membrane-bound organelle (MBO) cargoes transported by this major motor protein. Spatially discrete post-translational modifications in tau that either promote (i.e., phosphorylation events in the proline-rich region) or prevent (i.e., N-terminal phosphorylation) PAD exposure may thus allow the localized delivery of selected MBOs at functionally distinct axonal subdomains, such as en passant pre-synaptic terminals or nodes of Ranvier under normal physiological conditions. Although depicted bound to microtubules (MT), tau’s dynamic interaction with MTs in normal conditions likely provides opportunities for tau to interact with PP1 (and/or other enzymes) on or off the MT surface. Upper panel: By extension, aberrant PAD exposure associated pathological forms of tau such as aggregates/oligomers (oTau), mutant tau, and selected pathological post-translational modifications (e.g., phosphorylation, pTau), may disrupt homeostatic maintenance of this process.
Paper: Tau: A Signaling Hub Protein. Rebecca L. Mueller, et al. Front Mol Neurosci. 2021;14:647054. PMC8017207, Figure 1
Pathway figure: Tau regulates anterograde fast axonal transport through a PP1-GSK3B pathway
